LEF1: innate immunity interactions
Curated in InnateDB. Organism: Homo sapiens.

LEF1 physically associates with BCL2 promoter (physical association; BCL2 DNA). chromatin immunoprecipitation assay, T cell, T-lymphocyte cell line, PMID 21795403
LEF1 physically associates with BIRC5 promoter (physical association; BIRC5 DNA). chromatin immunoprecipitation assay, T cell, T-lymphocyte cell line, PMID 21795403
LEF1 physically associates with CTNNAL1 promoter (physical association; CTNNAL1 DNA). electrophoretic mobility supershift assay, epithelial cell of lung, lung, PMID 22359570
LEF1 physically associates with MYB (physical association). anti bait coimmunoprecipitation, T cell, T-lymphocyte cell line, PMID 21795403